2,3-dimercaptosuccinic acid monocyclohexyl ester
Cavia, Comparative Toxicogenomics Database, MeSH C505449

Interactions in context:
- 2,3-dimercaptosuccinic acid monocyclohexyl ester inhibits the reaction [sodium arsenite results in decreased expression of ACHE protein] (PMID 23376091)
- 2,3-dimercaptosuccinic acid monocyclohexyl ester inhibits the reaction [sodium arsenite results in increased expression of BAX mRNA] (PMID 18163546, 23376091)
- Succimer promotes the reaction [2,3-dimercaptosuccinic acid monocyclohexyl ester inhibits the reaction [sodium arsenite results in increased expression of BAX mRNA]] (PMID 18163546, 23376091)
- [2,3-dimercaptosuccinic acid monocyclohexyl ester co-treated with Succimer] inhibits the reaction [sodium arsenite results in decreased expression of BCL2 mRNA] (PMID 18163546)
- 2,3-dimercaptosuccinic acid monocyclohexyl ester inhibits the reaction [sodium arsenite results in decreased expression of BCL2 mRNA] (PMID 18163546, 23376091)
- Succimer promotes the reaction [2,3-dimercaptosuccinic acid monocyclohexyl ester inhibits the reaction [sodium arsenite results in decreased expression of BCL2 mRNA]] (PMID 23376091)
- 2,3-dimercaptosuccinic acid monocyclohexyl ester inhibits the reaction [sodium arsenite results in increased activity of CASP3 protein] (PMID 18163546, 23376091)
- Succimer promotes the reaction [2,3-dimercaptosuccinic acid monocyclohexyl ester inhibits the reaction [sodium arsenite results in increased activity of CASP3 protein]] (PMID 18163546, 23376091)
- 2,3-dimercaptosuccinic acid monocyclohexyl ester inhibits the reaction [sodium arsenite results in increased expression of MAOA protein] (PMID 23376091)

Effects on cell and tissue processes:
- 2,3-dimercaptosuccinic acid monocyclohexyl ester inhibits the reaction [sodium arsenite results in increased reactive oxygen species metabolic process], in Brain (PMID 23376091)
- 2,3-dimercaptosuccinic acid monocyclohexyl ester inhibits the reaction [sodium arsenite results in increased reactive oxygen species metabolic process], in Brain, Neurons, Cells, Cultured (PMID 23376091)
- 2,3-dimercaptosuccinic acid monocyclohexyl ester promotes the reaction [Succimer inhibits the reaction [sodium arsenite results in increased reactive oxygen species metabolic process]], in Brain, Neurons, Cells, Cultured (PMID 23376091)
- Succimer promotes the reaction [2,3-dimercaptosuccinic acid monocyclohexyl ester inhibits the reaction [sodium arsenite results in increased reactive oxygen species metabolic process]], in Brain, Neurons, Cells, Cultured (PMID 23376091)
- 2,3-dimercaptosuccinic acid monocyclohexyl ester inhibits the reaction [sodium arsenite affects regulation of mitochondrial membrane potential], in Brain (PMID 23376091)
- Succimer promotes the reaction [2,3-dimercaptosuccinic acid monocyclohexyl ester inhibits the reaction [sodium arsenite affects regulation of mitochondrial membrane potential]], in Brain (PMID 23376091)
